Reaction: S-adenosyl-L-homocysteine + gramine + H(+) = (1H-indol-3-yl)-N-methylmethanamine + S-adenosyl-L-methionine
Mass and charge balanced.
Compounds:
- S-adenosyl-L-homocysteine (MNXM1102167; chebi:57856), C14H20N6O5S, charge 0, SMILES NC1=NC=NC2=C1N=CN2[C@@H]1O[C@H](CSCC[C@H]([NH3+])C(=O)[O-])[C@@H](O)[C@H]1O
- gramine (MNXM18271; chebi:136516), C11H15N2, charge 1, SMILES C[NH+](C)CC1=CNC2=CC=CC=C12
- H(+) (MNXM1; mnx:PROTON), H, charge 1, SMILES [H+]
- (1H-indol-3-yl)-N-methylmethanamine (MNXM12399; chebi:136515), C10H13N2, charge 1, SMILES C[NH2+]CC1=CNC2=CC=CC=C12
- S-adenosyl-L-methionine (MNXM1363767; chebi:59789), C15H23N6O5S, charge 1, SMILES C[S+](CC[C@H]([NH3+])C(=O)[O-])C[C@H]1O[C@@H](N2C=NC3=C2N=CN=C3N)[C@H](O)[C@@H]1O

The same reaction in each source database:
- KEGG: S-Adenosyl-L-methionine + (1H-Indol-3-yl)-N-methylmethanamine <=> S-Adenosyl-L-homocysteine + Gramine
- MetaCyc: S-adenosyl-L-methionine + (1H-indol-3-yl)-N-methylmethanamine => gramine + S-adenosyl-L-homocysteine + H+
- Rhea: (1H-indol-3-yl)-N-methylmethanamine + S-adenosyl-L-methionine = gramine + S-adenosyl-L-homocysteine + H(+)
- ModelSEED: S-Adenosyl-L-methionine + MAMI = S-Adenosyl-homocysteine + H+ + Gramine

Names: S-adenosyl-L-methionine:(1H-indol-3-yl)-N-methylmethanamine N-methyltransferase; RXN-8687.c; 3-aminomethylindole N-methyltransferase
EC numbers: 2.1.1.-; 2.1.1.340 (3-aminomethylindole N-methyltransferase)
Source identifiers: KEGG R11699, MetaCyc RXN-8687, Rhea 52272, ModelSEED rxn25072
MetaNetX MNXR122426
